One subsystem of iY75_1357, a genome-scale metabolic model of Escherichia coli str. K-12 substr. W3110: 246 reactions and 24 genes (part 2 of 2).

125. 2-acyl-glycerophospho-glycerol acyltransferase (n-C16:1)
   2-Acyl-sn-glycero-3-phosphoglycerol (n-C16:1) + ATP + Hexadecenoate (n-C16:1) → AMP + Phosphatidylglycerol (dihexadec-9-enoyl, n-C16:1) + Diphosphate  (cytosol)
   Genes: Y7U_RS14740

126. Lysophospholipase L2 (2-acylglycerophosphotidate, n-C18:0), EC 3.1.1.5
   2-octadecanoyl-sn-glycerol 3-phosphate + H2O → Glycerol 3-phosphate + 2 H+ + Octadecanoate (n-C18:0)  (cytosol)
   Genes: Y7U_RS17930

127. 2-acyl-glycerophospho-ethanolamine acyltransferase (n-C18:0), EC 2.3.1.40
   2-Acyl-sn-glycero-3-phosphoethanolamine (n-C18:0) + ATP + Octadecanoate (n-C18:0) → AMP + Phosphatidylethanolamine (dioctadecanoyl, n-C18:0) + Diphosphate  (cytosol)
   Genes: Y7U_RS14740

128. 2-acyl-glycerophospho-glycerol acyltransferase (n-C18:0)
   2-Acyl-sn-glycero-3-phosphoglycerol (n-C18:0) + ATP + Octadecanoate (n-C18:0) → AMP + Phosphatidylglycerol (dioctadecanoyl, n-C18:0) + Diphosphate  (cytosol)
   Genes: Y7U_RS14740

129. Lysophospholipase L2 (2-acylglycerophosphotidate, n-C18:1)
   2-octadec-11-enoyl-sn-glycerol 3-phosphate + H2O → Glycerol 3-phosphate + 2 H+ + Octadecenoate (n-C18:1)  (cytosol)
   Genes: Y7U_RS17930

130. 2-acyl-glycerophospho-ethanolamine acyltransferase (n-C18:1)
   2-Acyl-sn-glycero-3-phosphoethanolamine (n-C18:1) + ATP + Octadecenoate (n-C18:1) → AMP + Phosphatidylethanolamine (dioctadec-11-enoyl, n-C18:1) + Diphosphate  (cytosol)
   Genes: Y7U_RS14740

131. 2-acyl-glycerophospho-glycerol acyltransferase (n-C18:1)
   2-Acyl-sn-glycero-3-phosphoglycerol (n-C18:1) + ATP + Octadecenoate (n-C18:1) → AMP + Phosphatidylglycerol (dioctadec-11-enoyl, n-C18:1) + Diphosphate  (cytosol)
   Genes: Y7U_RS14740

132. Phosphatidylglycerol phosphate phosphatase (periplasm, n-C16:1), EC 3.1.3.27
   H2O + Phosphatidylglycerophosphate (dihexadec-9-enoyl, n-C16:1) → Phosphatidylglycerol (dihexadec-9-enoyl, n-C16:1) + Phosphate  (periplasm)
   Genes: Y7U_RS02155 or Y7U_RS06700

133. Phospholipase A2 (phosphatidylglycerol, n-C16:1) (periplasm)
   H2O + Phosphatidylglycerol (dihexadec-9-enoyl, n-C16:1) → 1-Acyl-sn-glycero-3-phosphoglycerol (n-C16:1) + H+ + Hexadecenoate (n-C16:1)  (periplasm)
   Genes: Y7U_RS17950

134. Lysophospholipase L1 (2-acylglycerophosphoglycerol, n-C16:1) (periplasm)
   1-Acyl-sn-glycero-3-phosphoglycerol (n-C16:1) + H2O → Glycerophosphoglycerol + H+ + Hexadecenoate (n-C16:1)  (periplasm)
   Genes: Y7U_RS02540

135. Glycerophosphodiester phosphodiesterase (Glycerophosphoglycerol), EC 3.1.4.46
   Glycerophosphoglycerol + H2O → Glycerol 3-phosphate + Glycerol + H+  (periplasm)
   Genes: glpQ [Y7U_RS11725]

136. Cardiolipin synthase (periplasmic, n-C18:1)
   2 Phosphatidylglycerol (dioctadec-11-enoyl, n-C18:1) ⇌ Cardiolipin (tetraoctadec-11-enoyl, n-C18:1) + Glycerol  (periplasm)
   Genes: Y7U_RS04105 or cls [Y7U_RS06530]

137. Cardiolipin hydrolase (periplasm, n-C18:1)
   Cardiolipin (tetraoctadec-11-enoyl, n-C18:1) + H2O → H+ + 1,2-dioctadec-11-enoyl-sn-glycerol 3-phosphate + Phosphatidylglycerol (dioctadec-11-enoyl, n-C18:1)  (periplasm)

138. Phosphatidate phosphatase (periplasmic, n-C18:1)
   H2O + 1,2-dioctadec-11-enoyl-sn-glycerol 3-phosphate → 1,2-Diacyl-sn-glycerol (dioctadec-11-enoyl, n-C18:1) + Phosphate  (periplasm)
   Genes: Y7U_RS06700

139. Phospholipase A1 (phosphatidate, n-C18:1) (periplasm)
   H2O + 1,2-dioctadec-11-enoyl-sn-glycerol 3-phosphate → 2-octadec-11-enoyl-sn-glycerol 3-phosphate + Octadecenoate (n-C18:1)  (periplasm)
   Genes: Y7U_RS17950

140. Phospholipase A2 (phosphatidate, n-C18:1) (periplasm)
   H2O + 1,2-dioctadec-11-enoyl-sn-glycerol 3-phosphate → 1-octadec-11-enoyl-sn-glycerol 3-phosphate + H+ + Octadecenoate (n-C18:1)  (periplasm)
   Genes: Y7U_RS17950

141. Lysophospholipase L1 (2-acylglycerophosphotidate, n-C18:1) (periplasm)
   1-octadec-11-enoyl-sn-glycerol 3-phosphate + H2O → Glycerol 3-phosphate + H+ + Octadecenoate (n-C18:1)  (periplasm)
   Genes: Y7U_RS02540

142. Phospholipase A2 (phosphatidylglycerol, n-C18:1) (periplasm)
   H2O + Phosphatidylglycerol (dioctadec-11-enoyl, n-C18:1) → 1-Acyl-sn-glycero-3-phosphoglycerol (n-C18:1) + H+ + Octadecenoate (n-C18:1)  (periplasm)
   Genes: Y7U_RS17950

143. Lysophospholipase L1 (2-acylglycerophosphoglycerol, n-C18:1) (periplasm)
   1-Acyl-sn-glycero-3-phosphoglycerol (n-C18:1) + H2O → Glycerophosphoglycerol + H+ + Octadecenoate (n-C18:1)  (periplasm)
   Genes: Y7U_RS02540

144. Phospholipase A1 (phosphatidylglycerol, n-C18:1) (periplasm)
   H2O + Phosphatidylglycerol (dioctadec-11-enoyl, n-C18:1) → 2-Acyl-sn-glycero-3-phosphoglycerol (n-C18:1) + H+ + Octadecenoate (n-C18:1)  (periplasm)
   Genes: Y7U_RS17950

145. Cardiolipin synthase (periplasmic, n-C12:0)
   2 Phosphatidylglycerol (didodecanoyl, n-C12:0) ⇌ Cardiolipin (tetradodecanoyl, n-C12:0) + Glycerol  (periplasm)
   Genes: Y7U_RS04105 or cls [Y7U_RS06530]

146. Cardiolipin hydrolase (periplasm, n-C12:0)
   Cardiolipin (tetradodecanoyl, n-C12:0) + H2O → H+ + 1,2-didodecanoyl-sn-glycerol 3-phosphate + Phosphatidylglycerol (didodecanoyl, n-C12:0)  (periplasm)

147. Phosphatidate phosphatase (periplasmic, n-C12:0)
   H2O + 1,2-didodecanoyl-sn-glycerol 3-phosphate → 1,2-Diacyl-sn-glycerol (didodecanoyl, n-C12:0) + Phosphate  (periplasm)
   Genes: Y7U_RS06700

148. Phospholipase A2 (phosphatidate, n-C12:0) (periplasm), EC 3.1.1.4
   H2O + 1,2-didodecanoyl-sn-glycerol 3-phosphate → 1-dodecanoyl-sn-glycerol 3-phosphate + Dodecanoate (n-C12:0) + H+  (periplasm)
   Genes: Y7U_RS17950

149. Lysophospholipase L1 (2-acylglycerophosphotidate, n-C12:0) (periplasm), EC 3.1.1.5
   1-dodecanoyl-sn-glycerol 3-phosphate + H2O → Dodecanoate (n-C12:0) + Glycerol 3-phosphate + H+  (periplasm)
   Genes: Y7U_RS02540

150. Phospholipase A1 (phosphatidate, n-C12:0) (periplasm), EC 3.1.1.32
   H2O + 1,2-didodecanoyl-sn-glycerol 3-phosphate → 2-dodecanoyl-sn-glycerol 3-phosphate + Dodecanoate (n-C12:0)  (periplasm)
   Genes: Y7U_RS17950

151. Phospholipase A2 (phosphatidylglycerol, n-C12:0) (periplasm)
   H2O + Phosphatidylglycerol (didodecanoyl, n-C12:0) → 1-Acyl-sn-glycero-3-phosphoglycerol (n-C12:0) + Dodecanoate (n-C12:0) + H+  (periplasm)
   Genes: Y7U_RS17950

152. Lysophospholipase L1 (2-acylglycerophosphoglycerol, n-C12:0) (periplasm)
   1-Acyl-sn-glycero-3-phosphoglycerol (n-C12:0) + H2O → Dodecanoate (n-C12:0) + Glycerophosphoglycerol + H+  (periplasm)
   Genes: Y7U_RS02540

153. Phospholipase A1 (phosphatidylglycerol, n-C12:0) (periplasm)
   H2O + Phosphatidylglycerol (didodecanoyl, n-C12:0) → 2-Acyl-sn-glycero-3-phosphoglycerol (n-C12:0) + Dodecanoate (n-C12:0) + H+  (periplasm)
   Genes: Y7U_RS17950

154. Cardiolipin synthase (periplasmic, n-C14:0)
   2 Phosphatidylglycerol (ditetradecanoyl, n-C14:0) ⇌ Cardiolipin (tetratetradecanoyl, n-C14:0) + Glycerol  (periplasm)
   Genes: cls [Y7U_RS06530] or Y7U_RS04105

155. Cardiolipin hydrolase (periplasm, n-C14:0)
   Cardiolipin (tetratetradecanoyl, n-C14:0) + H2O → H+ + 1,2-ditetradecanoyl-sn-glycerol 3-phosphate + Phosphatidylglycerol (ditetradecanoyl, n-C14:0)  (periplasm)

156. Phosphatidate phosphatase (periplasmic, n-C14:0)
   H2O + 1,2-ditetradecanoyl-sn-glycerol 3-phosphate → 1,2-Diacyl-sn-glycerol (ditetradecanoyl, n-C14:0) + Phosphate  (periplasm)
   Genes: Y7U_RS06700

157. Phospholipase A2 (phosphatidate, n-C14:0) (periplasm), EC 3.1.1.4
   H2O + 1,2-ditetradecanoyl-sn-glycerol 3-phosphate → 1-tetradecanoyl-sn-glycerol 3-phosphate + H+ + Tetradecanoate (n-C14:0)  (periplasm)
   Genes: Y7U_RS17950

158. Lysophospholipase L1 (2-acylglycerophosphotidate, n-C14:0) (periplasm), EC 3.1.1.5
   1-tetradecanoyl-sn-glycerol 3-phosphate + H2O → Glycerol 3-phosphate + H+ + Tetradecanoate (n-C14:0)  (periplasm)
   Genes: Y7U_RS02540

159. Phospholipase A1 (phosphatidate, n-C14:0) (periplasm), EC 3.1.1.32
   H2O + 1,2-ditetradecanoyl-sn-glycerol 3-phosphate → 2-tetradecanoyl-sn-glycerol 3-phosphate + Tetradecanoate (n-C14:0)  (periplasm)
   Genes: Y7U_RS17950

160. Phospholipase A1 (phosphatidylglycerol, n-C14:0) (periplasm)
   H2O + Phosphatidylglycerol (ditetradecanoyl, n-C14:0) → 2-Acyl-sn-glycero-3-phosphoglycerol (n-C14:0) + H+ + Tetradecanoate (n-C14:0)  (periplasm)
   Genes: Y7U_RS17950

161. Phospholipase A2 (phosphatidylglycerol, n-C14:0) (periplasm)
   H2O + Phosphatidylglycerol (ditetradecanoyl, n-C14:0) → 1-Acyl-sn-glycero-3-phosphoglycerol (n-C14:0) + H+ + Tetradecanoate (n-C14:0)  (periplasm)
   Genes: Y7U_RS17950

162. Lysophospholipase L1 (2-acylglycerophosphoglycerol, n-C14:0) (periplasm)
   1-Acyl-sn-glycero-3-phosphoglycerol (n-C14:0) + H2O → Glycerophosphoglycerol + H+ + Tetradecanoate (n-C14:0)  (periplasm)
   Genes: Y7U_RS02540

163. Cardiolipin synthase (periplasmic, n-C14:1)
   2 Phosphatidylglycerol (ditetradec-7-enoyl, n-C14:1) ⇌ Cardiolipin (tetratetradec-7-enoyl, n-C14:1) + Glycerol  (periplasm)
   Genes: Y7U_RS04105 or cls [Y7U_RS06530]

164. Cardiolipin hydrolase (periplasm, n-C14:1)
   Cardiolipin (tetratetradec-7-enoyl, n-C14:1) + H2O → H+ + 1,2-ditetradec-7-enoyl-sn-glycerol 3-phosphate + Phosphatidylglycerol (ditetradec-7-enoyl, n-C14:1)  (periplasm)

165. Phosphatidate phosphatase (periplasmic, n-C14:1)
   H2O + 1,2-ditetradec-7-enoyl-sn-glycerol 3-phosphate → 1,2-Diacyl-sn-glycerol (ditetradec-7-enoyl, n-C14:1) + Phosphate  (periplasm)
   Genes: Y7U_RS06700

166. Phospholipase A2 (phosphatidate, n-C14:1) (periplasm), EC 3.1.1.4
   H2O + 1,2-ditetradec-7-enoyl-sn-glycerol 3-phosphate → 1-tetradec-7-enoyl-sn-glycerol 3-phosphate + H+ + Tetradecenoate (n-C14:1)  (periplasm)
   Genes: Y7U_RS17950

167. Lysophospholipase L1 (2-acylglycerophosphotidate, n-C14:1) (periplasm), EC 3.1.1.5
   1-tetradec-7-enoyl-sn-glycerol 3-phosphate + H2O → Glycerol 3-phosphate + H+ + Tetradecenoate (n-C14:1)  (periplasm)
   Genes: Y7U_RS02540

168. Phospholipase A1 (phosphatidate, n-C14:1) (periplasm), EC 3.1.1.32
   H2O + 1,2-ditetradec-7-enoyl-sn-glycerol 3-phosphate → 2-tetradec-7-enoyl-sn-glycerol 3-phosphate + Tetradecenoate (n-C14:1)  (periplasm)
   Genes: Y7U_RS17950

169. Phospholipase A1 (phosphatidylglycerol, n-C14:1) (periplasm)
   H2O + Phosphatidylglycerol (ditetradec-7-enoyl, n-C14:1) → 2-Acyl-sn-glycero-3-phosphoglycerol (n-C14:1) + H+ + Tetradecenoate (n-C14:1)  (periplasm)
   Genes: Y7U_RS17950

170. Phospholipase A2 (phosphatidylglycerol, n-C14:1) (periplasm)
   H2O + Phosphatidylglycerol (ditetradec-7-enoyl, n-C14:1) → 1-Acyl-sn-glycero-3-phosphoglycerol (n-C14:1) + H+ + Tetradecenoate (n-C14:1)  (periplasm)
   Genes: Y7U_RS17950

171. Lysophospholipase L1 (2-acylglycerophosphoglycerol, n-C14:1) (periplasm)
   1-Acyl-sn-glycero-3-phosphoglycerol (n-C14:1) + H2O → Glycerophosphoglycerol + H+ + Tetradecenoate (n-C14:1)  (periplasm)
   Genes: Y7U_RS02540

172. Cardiolipin synthase (periplasmic, n-C16:0)
   2 Phosphatidylglycerol (dihexadecanoyl, n-C16:0) ⇌ Cardiolipin (tetrahexadecanoyl, n-C16:0) + Glycerol  (periplasm)
   Genes: Y7U_RS04105 or cls [Y7U_RS06530]

173. Cardiolipin hydrolase (periplasm, n-C16:0)
   Cardiolipin (tetrahexadecanoyl, n-C16:0) + H2O → H+ + 1,2-dihexadecanoyl-sn-glycerol 3-phosphate + Phosphatidylglycerol (dihexadecanoyl, n-C16:0)  (periplasm)

174. Phospholipase A2 (phosphatidate, n-C16:0) (periplasm), EC 3.1.1.4
   H2O + 1,2-dihexadecanoyl-sn-glycerol 3-phosphate → 1-hexadecanoyl-sn-glycerol 3-phosphate + H+ + Hexadecanoate (n-C16:0)  (periplasm)
   Genes: Y7U_RS17950

175. Lysophospholipase L1 (2-acylglycerophosphotidate, n-C16:0) (periplasm), EC 3.1.1.5
   1-hexadecanoyl-sn-glycerol 3-phosphate + H2O → Glycerol 3-phosphate + H+ + Hexadecanoate (n-C16:0)  (periplasm)
   Genes: Y7U_RS02540

176. Phosphatidate phosphatase (periplasmic, n-C16:0), EC 3.1.3.4
   H2O + 1,2-dihexadecanoyl-sn-glycerol 3-phosphate → 1,2-Diacyl-sn-glycerol (dihexadecanoyl, n-C16:0) + Phosphate  (periplasm)
   Genes: Y7U_RS06700

177. Phospholipase A1 (phosphatidate, n-C16:0) (periplasm), EC 3.1.1.32
   H2O + 1,2-dihexadecanoyl-sn-glycerol 3-phosphate → 2-hexadecanoyl-sn-glycerol 3-phosphate + Hexadecanoate (n-C16:0)  (periplasm)
   Genes: Y7U_RS17950

178. Phospholipase A1 (phosphatidylglycerol, n-C16:0) (periplasm)
   H2O + Phosphatidylglycerol (dihexadecanoyl, n-C16:0) → 2-Acyl-sn-glycero-3-phosphoglycerol (n-C16:0) + H+ + Hexadecanoate (n-C16:0)  (periplasm)
   Genes: Y7U_RS17950

179. Phospholipase A2 (phosphatidylglycerol, n-C16:0) (periplasm)
   H2O + Phosphatidylglycerol (dihexadecanoyl, n-C16:0) → 1-Acyl-sn-glycero-3-phosphoglycerol (n-C16:0) + H+ + Hexadecanoate (n-C16:0)  (periplasm)
   Genes: Y7U_RS17950

180. Lysophospholipase L1 (2-acylglycerophosphoglycerol, n-C16:0) (periplasm)
   1-Acyl-sn-glycero-3-phosphoglycerol (n-C16:0) + H2O → Glycerophosphoglycerol + H+ + Hexadecanoate (n-C16:0)  (periplasm)
   Genes: Y7U_RS02540

181. Cardiolipin synthase (periplasmic, n-C16:1)
   2 Phosphatidylglycerol (dihexadec-9-enoyl, n-C16:1) ⇌ Cardiolipin (tetrahexadec-9-enoyl, n-C16:1) + Glycerol  (periplasm)
   Genes: cls [Y7U_RS06530] or Y7U_RS04105

182. Cardiolipin hydrolase (periplasm, n-C16:1)
   Cardiolipin (tetrahexadec-9-enoyl, n-C16:1) + H2O → H+ + 1,2-dihexadec-9-enoyl-sn-glycerol 3-phosphate + Phosphatidylglycerol (dihexadec-9-enoyl, n-C16:1)  (periplasm)

183. Phospholipase A1 (phosphatidate, n-C16:1) (periplasm)
   H2O + 1,2-dihexadec-9-enoyl-sn-glycerol 3-phosphate → 2-hexadec-9-enoyl-sn-glycerol 3-phosphate + Hexadecenoate (n-C16:1)  (periplasm)
   Genes: Y7U_RS17950

184. Phospholipase A2 (phosphatidate, n-C16:1) (periplasm)
   H2O + 1,2-dihexadec-9-enoyl-sn-glycerol 3-phosphate → 1-hexadec-9-enoyl-sn-glycerol 3-phosphate + H+ + Hexadecenoate (n-C16:1)  (periplasm)
   Genes: Y7U_RS17950

185. Lysophospholipase L1 (2-acylglycerophosphotidate, n-C16:1) (periplasm)
   1-hexadec-9-enoyl-sn-glycerol 3-phosphate + H2O → Glycerol 3-phosphate + H+ + Hexadecenoate (n-C16:1)  (periplasm)
   Genes: Y7U_RS02540

186. Phosphatidate phosphatase (periplasmic, n-C16:1)
   H2O + 1,2-dihexadec-9-enoyl-sn-glycerol 3-phosphate → 1,2-Diacyl-sn-glycerol (dihexadec-9-enoyl, n-C16:1) + Phosphate  (periplasm)
   Genes: Y7U_RS06700

187. Phospholipase A1 (phosphatidylglycerol, n-C16:1) (periplasm)
   H2O + Phosphatidylglycerol (dihexadec-9-enoyl, n-C16:1) → 2-Acyl-sn-glycero-3-phosphoglycerol (n-C16:1) + H+ + Hexadecenoate (n-C16:1)  (periplasm)
   Genes: Y7U_RS17950

188. Cardiolipin synthase (periplasmic, n-C18:0)
   2 Phosphatidylglycerol (dioctadecanoyl, n-C18:0) ⇌ Cardiolipin (tetraoctadecanoyl, n-C18:0) + Glycerol  (periplasm)
   Genes: Y7U_RS04105 or cls [Y7U_RS06530]

189. Cardiolipin hydrolase (periplasm, n-C18:0)
   Cardiolipin (tetraoctadecanoyl, n-C18:0) + H2O → H+ + 1,2-dioctadecanoyl-sn-glycerol 3-phosphate + Phosphatidylglycerol (dioctadecanoyl, n-C18:0)  (periplasm)

190. Phosphatidate phosphatase (periplasmic, n-C18:0)
   H2O + 1,2-dioctadecanoyl-sn-glycerol 3-phosphate → 1,2-Diacyl-sn-glycerol (dioctadecanoyl, n-C18:0) + Phosphate  (periplasm)
   Genes: Y7U_RS06700

191. Phospholipase A1 (phosphatidate, n-C18:0) (periplasm), EC 3.1.1.32
   H2O + 1,2-dioctadecanoyl-sn-glycerol 3-phosphate → 2-octadecanoyl-sn-glycerol 3-phosphate + Octadecanoate (n-C18:0)  (periplasm)
   Genes: Y7U_RS17950

192. Phospholipase A2 (phosphatidate, n-C18:0) (periplasm), EC 3.1.1.4
   H2O + 1,2-dioctadecanoyl-sn-glycerol 3-phosphate → 1-octadecanoyl-sn-glycerol 3-phosphate + H+ + Octadecanoate (n-C18:0)  (periplasm)
   Genes: Y7U_RS17950

193. Lysophospholipase L1 (2-acylglycerophosphotidate, n-C18:0) (periplasm), EC 3.1.1.5
   1-octadecanoyl-sn-glycerol 3-phosphate + H2O → Glycerol 3-phosphate + H+ + Octadecanoate (n-C18:0)  (periplasm)
   Genes: Y7U_RS02540

194. Phospholipase A2 (phosphatidylglycerol, n-C18:0) (periplasm)
   H2O + Phosphatidylglycerol (dioctadecanoyl, n-C18:0) → 1-Acyl-sn-glycero-3-phosphoglycerol (n-C18:0) + H+ + Octadecanoate (n-C18:0)  (periplasm)
   Genes: Y7U_RS17950

195. Lysophospholipase L1 (2-acylglycerophosphoglycerol, n-C18:0) (periplasm)
   1-Acyl-sn-glycero-3-phosphoglycerol (n-C18:0) + H2O → Glycerophosphoglycerol + H+ + Octadecanoate (n-C18:0)  (periplasm)
   Genes: Y7U_RS02540

196. Phospholipase A1 (phosphatidylglycerol, n-C18:0) (periplasm)
   H2O + Phosphatidylglycerol (dioctadecanoyl, n-C18:0) → 2-Acyl-sn-glycero-3-phosphoglycerol (n-C18:0) + H+ + Octadecanoate (n-C18:0)  (periplasm)
   Genes: Y7U_RS17950

197. Phosphatidylglycerol phosphate phosphatase (periplasm, n-C14:0), EC 3.1.3.27
   H2O + Phosphatidylglycerophosphate (didodecanoyl, n-C12:0) → Phosphatidylglycerol (didodecanoyl, n-C12:0) + Phosphate  (periplasm)
   Genes: Y7U_RS02155 or Y7U_RS06700

198. Phospholipase A2 (phosphatidylethanolamine, n-C14:1) (periplasm)
   H2O + Phosphatidylethanolamine (ditetradec-7-enoyl, n-C14:1) → 1-Acyl-sn-glycero-3-phosphoethanolamine (n-C14:1) + H+ + Tetradecenoate (n-C14:1)  (periplasm)
   Genes: Y7U_RS17950

199. Lysophospholipase L1 (2-acylglycerophosphoethanolamine, n-C14:1) (periplasm)
   1-Acyl-sn-glycero-3-phosphoethanolamine (n-C14:1) + H2O → Sn-Glycero-3-phosphoethanolamine + H+ + Tetradecenoate (n-C14:1)  (periplasm)
   Genes: Y7U_RS02540

200. Glycerophosphodiester phosphodiesterase (Glycerophosphoethanolamine), EC 3.1.4.46, 3.1.4.2
   Sn-Glycero-3-phosphoethanolamine + H2O → Ethanolamine + Glycerol 3-phosphate + H+  (periplasm)
   Genes: glpQ [Y7U_RS11725]

201. Phosphatidylglycerol phosphate phosphatase (periplasm, n-C14:0)
   H2O + Phosphatidylglycerophosphate (ditetradecanoyl, n-C14:0) → Phosphatidylglycerol (ditetradecanoyl, n-C14:0) + Phosphate  (periplasm)
   Genes: Y7U_RS02155 or Y7U_RS06700

202. Phosphatidylglycerol phosphate phosphatase (periplasm, n-C14:1)
   H2O + Phosphatidylglycerophosphate (ditetradec-7-enoyl, n-C14:1) → Phosphatidylglycerol (ditetradec-7-enoyl, n-C14:1) + Phosphate  (periplasm)
   Genes: Y7U_RS02155 or Y7U_RS06700

203. Phosphatidylglycerol phosphate phosphatase (periplasm, n-C16:0), EC 3.1.3.27
   H2O + Phosphatidylglycerophosphate (dihexadecanoyl, n-C16:0) → Phosphatidylglycerol (dihexadecanoyl, n-C16:0) + Phosphate  (periplasm)
   Genes: Y7U_RS02155 or Y7U_RS06700

204. Phospholipase A2 (phosphatidylethanolamine, n-C16:0) (periplasm)
   H2O + Phosphatidylethanolamine (dihexadecanoyl, n-C16:0) → 1-Acyl-sn-glycero-3-phosphoethanolamine (n-C16:0) + H+ + Hexadecanoate (n-C16:0)  (periplasm)
   Genes: Y7U_RS17950

205. Lysophospholipase L1 (2-acylglycerophosphoethanolamine, n-C16:0) (periplasm)
   1-Acyl-sn-glycero-3-phosphoethanolamine (n-C16:0) + H2O → Sn-Glycero-3-phosphoethanolamine + H+ + Hexadecanoate (n-C16:0)  (periplasm)
   Genes: Y7U_RS02540

206. Phospholipase A2 (phosphatidylethanolamine, n-C16:1) (periplasm)
   H2O + Phosphatidylethanolamine (dihexadec-9enoyl, n-C16:1) → 1-Acyl-sn-glycero-3-phosphoethanolamine (n-C16:1) + H+ + Hexadecenoate (n-C16:1)  (periplasm)
   Genes: Y7U_RS17950

207. Lysophospholipase L1 (2-acylglycerophosphoethanolamine, n-C16:1) (periplasm)
   1-Acyl-sn-glycero-3-phosphoethanolamine (n-C16:1) + H2O → Sn-Glycero-3-phosphoethanolamine + H+ + Hexadecenoate (n-C16:1)  (periplasm)
   Genes: Y7U_RS02540

208. Phospholipase A2 (phosphatidylethanolamine, n-C18:0) (periplasm)
   H2O + Phosphatidylethanolamine (dioctadecanoyl, n-C18:0) → 1-Acyl-sn-glycero-3-phosphoethanolamine (n-C18:0) + H+ + Octadecanoate (n-C18:0)  (periplasm)
   Genes: Y7U_RS17950

209. Lysophospholipase L1 (2-acylglycerophosphoethanolamine, n-C18:0) (periplasm)
   1-Acyl-sn-glycero-3-phosphoethanolamine (n-C18:0) + H2O → Sn-Glycero-3-phosphoethanolamine + H+ + Octadecanoate (n-C18:0)  (periplasm)
   Genes: Y7U_RS02540

210. Phospholipase A2 (phosphatidylethanolamine, n-C18:1) (periplasm)
   H2O + Phosphatidylethanolamine (dioctadec-11-enoyl, n-C18:1) → 1-Acyl-sn-glycero-3-phosphoethanolamine (n-C18:1) + H+ + Octadecenoate (n-C18:1)  (periplasm)
   Genes: Y7U_RS17950

211. Lysophospholipase L1 (2-acylglycerophosphoethanolamine, n-C18:1) (periplasm)
   1-Acyl-sn-glycero-3-phosphoethanolamine (n-C18:1) + H2O → Sn-Glycero-3-phosphoethanolamine + H+ + Octadecenoate (n-C18:1)  (periplasm)
   Genes: Y7U_RS02540

212. Acyl-(acyl carrier protein):phosphate acyltransferase (C18:1)
   H+ + Cis-octadec-11-enoyl-[acyl-carrier protein] (n-C18:1) + Phosphate → Acyl carrier protein + Octadecanoyl-phosphate (n-C18:1)  (cytosol)
   Genes: Y7U_RS05710 and Y7U_RS05690

213. Acylphosphatase (C18:1)
   H2O + Octadecanoyl-phosphate (n-C18:1) → 2 H+ + Octadecenoate (n-C18:1) + Phosphate  (cytosol)
   Genes: Y7U_RS05030

214. Acyl-(acyl carrier protein):phosphate acyltransferase (C16:0)
   H+ + Palmitoyl-ACP (n-C16:0ACP) + Phosphate → Acyl carrier protein + Hexadecanoyl-phosphate (n-C16:0)  (cytosol)
   Genes: Y7U_RS05710 and Y7U_RS05690

215. Acylphosphatase (C16:0)
   H2O + Hexadecanoyl-phosphate (n-C16:0) → 2 H+ + Hexadecanoate (n-C16:0) + Phosphate  (cytosol)
   Genes: Y7U_RS05030

216. Acyl-(acyl carrier protein):phosphate acyltransferase (C16:1)
   H+ + Cis-hexadec-9-enoyl-[acyl-carrier protein] (n-C16:1) + Phosphate → Acyl carrier protein + Hexadecanoyl-phosphate (n-C16:1)  (cytosol)
   Genes: Y7U_RS05710 and Y7U_RS05690

217. Acylphosphatase (C16:1)
   H2O + Hexadecanoyl-phosphate (n-C16:1) → 2 H+ + Hexadecenoate (n-C16:1) + Phosphate  (cytosol)
   Genes: Y7U_RS05030

218. Acyl-(acyl carrier protein):phosphate acyltransferase (C18:0)
   H+ + Octadecanoyl-ACP (n-C18:0ACP) + Phosphate → Acyl carrier protein + Octadecanoyl-phosphate (n-C18:0)  (cytosol)
   Genes: Y7U_RS05710 and Y7U_RS05690

219. Acylphosphatase (C18:0)
   H2O + Octadecanoyl-phosphate (n-C18:0) → 2 H+ + Octadecanoate (n-C18:0) + Phosphate  (cytosol)
   Genes: Y7U_RS05030

220. Lysophospholipase L2 (2-acylglycerophosphoethanolamine, n-C12:0)
   2-Acyl-sn-glycero-3-phosphoethanolamine (n-C12:0) + H2O → Dodecanoate (n-C12:0) + Sn-Glycero-3-phosphoethanolamine + H+  (cytosol)
   Genes: Y7U_RS17930

221. Lysophospholipase L2 (2-acylglycerophosphoethanolamine, n-C14:0)
   2-Acyl-sn-glycero-3-phosphoethanolamine (n-C14:0) + H2O → Sn-Glycero-3-phosphoethanolamine + H+ + Tetradecanoate (n-C14:0)  (cytosol)
   Genes: Y7U_RS17930

222. Lysophospholipase L2 (2-acylglycerophosphoethanolamine, n-C14:1)
   2-Acyl-sn-glycero-3-phosphoethanolamine (n-C14:1) + H2O → Sn-Glycero-3-phosphoethanolamine + H+ + Tetradecenoate (n-C14:1)  (cytosol)
   Genes: Y7U_RS17930

223. Lysophospholipase L2 (2-acylglycerophosphoethanolamine, n-C16:0), EC 3.1.1.5
   2-Acyl-sn-glycero-3-phosphoethanolamine (n-C16:0) + H2O → Sn-Glycero-3-phosphoethanolamine + H+ + Hexadecanoate (n-C16:0)  (cytosol)
   Genes: Y7U_RS17930

224. Lysophospholipase L2 (2-acylglycerophosphoethanolamine, n-C16:1)
   2-Acyl-sn-glycero-3-phosphoethanolamine (n-C16:1) + H2O → Sn-Glycero-3-phosphoethanolamine + H+ + Hexadecenoate (n-C16:1)  (cytosol)
   Genes: Y7U_RS17930

225. Lysophospholipase L2 (2-acylglycerophosphoethanolamine, n-C18:0), EC 3.1.1.5
   2-Acyl-sn-glycero-3-phosphoethanolamine (n-C18:0) + H2O → Sn-Glycero-3-phosphoethanolamine + H+ + Octadecanoate (n-C18:0)  (cytosol)
   Genes: Y7U_RS17930

226. Lysophospholipase L2 (2-acylglycerophosphoethanolamine, n-C18:1)
   2-Acyl-sn-glycero-3-phosphoethanolamine (n-C18:1) + H2O → Sn-Glycero-3-phosphoethanolamine + H+ + Octadecenoate (n-C18:1)  (cytosol)
   Genes: Y7U_RS17930

227. Lysophospholipase L2 (2-acylglycerophosphoglycerol, n-C12:0)
   2-Acyl-sn-glycero-3-phosphoglycerol (n-C12:0) + H2O → Dodecanoate (n-C12:0) + Glycerophosphoglycerol + H+  (cytosol)
   Genes: Y7U_RS17930

228. Lysophospholipase L2 (2-acylglycerophosphoglycerol, n-C14:0)
   2-Acyl-sn-glycero-3-phosphoglycerol (n-C14:0) + H2O → Glycerophosphoglycerol + H+ + Tetradecanoate (n-C14:0)  (cytosol)
   Genes: Y7U_RS17930

229. Lysophospholipase L2 (2-acylglycerophosphoglycerol, n-C14:1)
   2-Acyl-sn-glycero-3-phosphoglycerol (n-C14:1) + H2O → Glycerophosphoglycerol + H+ + Tetradecenoate (n-C14:1)  (cytosol)
   Genes: Y7U_RS17930

230. Lysophospholipase L2 (2-acylglycerophosphoglycerol, n-C16:0)
   2-Acyl-sn-glycero-3-phosphoglycerol (n-C16:0) + H2O → Glycerophosphoglycerol + H+ + Hexadecanoate (n-C16:0)  (cytosol)
   Genes: Y7U_RS17930

231. Lysophospholipase L2 (2-acylglycerophosphoglycerol, n-C16:1)
   2-Acyl-sn-glycero-3-phosphoglycerol (n-C16:1) + H2O → Glycerophosphoglycerol + H+ + Hexadecenoate (n-C16:1)  (cytosol)
   Genes: Y7U_RS17930

232. Lysophospholipase L2 (2-acylglycerophosphoglycerol, n-C18:0)
   2-Acyl-sn-glycero-3-phosphoglycerol (n-C18:0) + H2O → Glycerophosphoglycerol + H+ + Octadecanoate (n-C18:0)  (cytosol)
   Genes: Y7U_RS17930

233. Lysophospholipase L2 (2-acylglycerophosphoglycerol, n-C18:1)
   2-Acyl-sn-glycero-3-phosphoglycerol (n-C18:1) + H2O → Glycerophosphoglycerol + H+ + Octadecenoate (n-C18:1)  (cytosol)
   Genes: Y7U_RS17930

234. Phospholipase A1 (phosphatidylethanolamine, n-C12:0) (periplasm)
   H2O + Phosphatidylethanolamine (didodecanoyl, n-C12:0) → 2-Acyl-sn-glycero-3-phosphoethanolamine (n-C12:0) + Dodecanoate (n-C12:0) + H+  (periplasm)
   Genes: Y7U_RS17950

235. Phospholipase A1 (phosphatidylethanolamine, n-C14:0) (periplasm)
   H2O + Phosphatidylethanolamine (ditetradecanoyl, n-C14:0) → 2-Acyl-sn-glycero-3-phosphoethanolamine (n-C14:0) + H+ + Tetradecanoate (n-C14:0)  (periplasm)
   Genes: Y7U_RS17950

236. Phospholipase A1 (phosphatidylethanolamine, n-C14:1) (periplasm)
   H2O + Phosphatidylethanolamine (ditetradec-7-enoyl, n-C14:1) → 2-Acyl-sn-glycero-3-phosphoethanolamine (n-C14:1) + H+ + Tetradecenoate (n-C14:1)  (periplasm)
   Genes: Y7U_RS17950

237. Phospholipase A1 (phosphatidylethanolamine, n-C16:0) (periplasm), EC 3.1.1.32
   H2O + Phosphatidylethanolamine (dihexadecanoyl, n-C16:0) → 2-Acyl-sn-glycero-3-phosphoethanolamine (n-C16:0) + H+ + Hexadecanoate (n-C16:0)  (periplasm)
   Genes: Y7U_RS17950

238. Phospholipase A1 (phosphatidylethanolamine, n-C16:1) (periplasm)
   H2O + Phosphatidylethanolamine (dihexadec-9enoyl, n-C16:1) → 2-Acyl-sn-glycero-3-phosphoethanolamine (n-C16:1) + H+ + Hexadecenoate (n-C16:1)  (periplasm)
   Genes: Y7U_RS17950

239. Phospholipase A1 (phosphatidylethanolamine, n-C18:0) (periplasm), EC 3.1.1.32
   H2O + Phosphatidylethanolamine (dioctadecanoyl, n-C18:0) → 2-Acyl-sn-glycero-3-phosphoethanolamine (n-C18:0) + H+ + Octadecanoate (n-C18:0)  (periplasm)
   Genes: Y7U_RS17950

240. Phospholipase A1 (phosphatidylethanolamine, n-C18:1) (periplasm)
   H2O + Phosphatidylethanolamine (dioctadec-11-enoyl, n-C18:1) → 2-Acyl-sn-glycero-3-phosphoethanolamine (n-C18:1) + H+ + Octadecenoate (n-C18:1)  (periplasm)
   Genes: Y7U_RS17950

241. Phospholipase A2 (phosphatidylethanolamine, n-C12:0) (periplasm)
   H2O + Phosphatidylethanolamine (didodecanoyl, n-C12:0) → 1-Acyl-sn-glycero-3-phosphoethanolamine (n-C12:0) + Dodecanoate (n-C12:0) + H+  (periplasm)
   Genes: Y7U_RS17950

242. Lysophospholipase L1 (2-acylglycerophosphoethanolamine, n-C12:0) (periplasm)
   1-Acyl-sn-glycero-3-phosphoethanolamine (n-C12:0) + H2O → Dodecanoate (n-C12:0) + Sn-Glycero-3-phosphoethanolamine + H+  (periplasm)
   Genes: Y7U_RS02540

243. Phospholipase A2 (phosphatidylethanolamine, n-C14:0) (periplasm)
   H2O + Phosphatidylethanolamine (ditetradecanoyl, n-C14:0) → 1-Acyl-sn-glycero-3-phosphoethanolamine (n-C14:0) + H+ + Tetradecanoate (n-C14:0)  (periplasm)
   Genes: Y7U_RS17950

244. Lysophospholipase L1 (2-acylglycerophosphoethanolamine, n-C14:0) (periplasm)
   1-Acyl-sn-glycero-3-phosphoethanolamine (n-C14:0) + H2O → Sn-Glycero-3-phosphoethanolamine + H+ + Tetradecanoate (n-C14:0)  (periplasm)
   Genes: Y7U_RS02540

245. Phosphatidylglycerol phosphate phosphatase (periplasm, n-C18:0), EC 3.1.3.27
   H2O + Phosphatidylglycerophosphate (dioctadecanoyl, n-C18:0) → Phosphatidylglycerol (dioctadecanoyl, n-C18:0) + Phosphate  (periplasm)
   Genes: Y7U_RS02155 or Y7U_RS06700

246. Phosphatidylglycerol phosphate phosphatase (periplasm, n-C18:1), EC 3.1.3.27
   H2O + Phosphatidylglycerophosphate (dioctadec-11-enoyl, n-C18:1) → Phosphatidylglycerol (dioctadec-11-enoyl, n-C18:1) + Phosphate  (periplasm)
   Genes: Y7U_RS02155 or Y7U_RS06700

Subsystem: Glycerophospholipid Metabolism